Protein: ZNF804B (zinc finger protein 804B)
Species: Homo sapiens
Database: PhosphoSitePlus regulatory sites
Protein type: C2H2-type zinc finger protein
UniProt: A4D1E1

Modified sites with a known effect (1):
- K163 ubiquitylation: GRKVSCMkSALLLKG | function: protein degradation | PMID 26676607
